MNXR116645: RXN-11008.c

Reaction: diphosphate (MNXM11) + pre-putrebactin (MNXM12731) + H(+) (MNXM1) + AMP (MNXM728294) = ATP (MNXM3) + 2 N-(3-carboxypropanoyl)-N-hydroxyputrescine (MNXM8899)
Mass and charge balanced.
Compounds:
- diphosphate (MNXM11; chebi:33019), HO7P2, charge -3, SMILES [H]OP(=O)([O-])OP(=O)([O-])[O-]
- pre-putrebactin (MNXM12731; chebi:229777), C16H30N4O7, charge 0, SMILES [NH3+]CCCCN(O)C(=O)CCC(=O)NCCCCN(O)C(=O)CCC(=O)[O-]
- H(+) (MNXM1; mnx:PROTON), H, charge 1, SMILES [H+]
- AMP (MNXM728294; chebi:456215), C10H12N5O7P, charge -2, SMILES NC1=NC=NC2=C1N=CN2[C@@H]1O[C@H](COP(=O)([O-])[O-])[C@@H](O)[C@H]1O
- ATP (MNXM3; chebi:30616), C10H12N5O13P3, charge -4, SMILES NC1=NC=NC2=C1N=CN2[C@@H]1O[C@H](COP(=O)([O-])OP(=O)([O-])OP(=O)([O-])[O-])[C@@H](O)[C@H]1O
- N-(3-carboxypropanoyl)-N-hydroxyputrescine (MNXM8899; chebi:229776), C8H16N2O4, charge 0, SMILES [NH3+]CCCCN(O)C(=O)CCC(=O)[O-]
EC numbers: 6.3.2; 6.3.2.63 (putrebactin synthase)

The same reaction in each source database:
- KEGG R13315: ATP + 2 N1-Hydroxy-N1-succinylputrescine <=> AMP + Diphosphate + Pre-putrebactin
- MetaCyc RXN-11008: 2 N-hydroxy-N-succinyl-putrescine + ATP => H+ + pre-putrebactin + AMP + diphosphate
- Rhea 79283: 2 N-(3-carboxypropanoyl)-N-hydroxyputrescine + ATP = pre-putrebactin + AMP + diphosphate + H(+)
- ModelSEED rxn21308 (RXN-11008.c): ATP + 2 N-hydroxy-N-succinyl-putrescine = PPi + AMP + 2 H+ + pre-putrebactin
